Pathway figure: Recent Updates of Lipoprotein(a) and Cardiovascular Disease
Paper: Recent Updates of Lipoprotein(a) and Cardiovascular Disease. Taili Liu, et al. Chonnam Med J. 2021 Jan;57(1):36-43. PMC7840349, F2
Possible Homo sapiens genes, matched automatically to the figure's text: PLG, TFPI, TEC

Caption: Pathogenicity of Lp(a). The pathogenicity of Lp(a) can be roughly divided into three categories: atherosclerosis, inflammation and thrombosis. The main pathological mechanisms of each category are listed in this figure. TFPI: tissue factor pathway inhibitor, SMC: smooth muscle cell, EC: endothelial cell. Created with BioRender.com.
